# V-type proton ATPase catalytic subunit A (gene ATP6V1A, UniProt P38606, HMDBP01342, locus 3q13.31); also called V-ATPase 69 kDa subunit, V-ATPase subunit A, Vacuolar ATPase isoform VA68, Vacuolar proton pump subunit alpha

Organism: Homo sapiens
Type: enzyme
EC: 7.1.2.2
Location: Cytoplasmic
General function: Involved in ATP binding
Specific function: Catalytic subunit of the peripheral V1 complex of vacuolar ATPase. V-ATPase vacuolar ATPase is responsible for acidifying a variety of intracellular compartments in eukaryotic cells.
Domains: ATP-synt_ab (PF00006), ATP-synt_ab_C (PF00306), ATP-synt_ab_N (PF02874)

## Associated metabolites
Adenosine triphosphate; ADP; Phosphate; Water; Etidronic acid (PMID 8889850); Tiludronate (PMID 8889850); Prolyl

## Pathways
Collecting duct acid secretion (map04966); Epithelial cell signaling in Helicobacter pylori infection (map05120); Oxidative phosphorylation (map00190); Phagosome (map04145); Rheumatoid arthritis (map05323); Synaptic vesicle cycle (map04721); Vibrio cholerae infection (map05110)

## Gene Ontology
Biological process: phagosome maturation; interaction with host; insulin receptor signaling pathway; transferrin transport; ATP hydrolysis coupled proton transport; transmembrane transport; cellular iron ion homeostasis
Cellular component: proton-transporting V-type ATPase, V1 domain; cytosol; mitochondrion; integral to plasma membrane; apical plasma membrane; microvillus; proton-transporting two-sector ATPase complex
Component: proton-transporting two-sector atpase complex; protein complex; macromolecular complex; proton-transporting two-sector atpase complex, catalytic domain; proton-transporting v-type atpase, v1 domain
Function: transmembrane transporter activity; substrate-specific transmembrane transporter activity; ion transmembrane transporter activity; cation transmembrane transporter activity; inorganic cation transmembrane transporter activity; monovalent inorganic cation transmembrane transporter activity; hydrogen ion transmembrane transporter activity; hydrogen ion transporting atp synthase activity, rotational mechanism; hydrolase activity, acting on acid anhydrides, catalyzing transmembrane movement of substances; catalytic activity; proton-transporting atpase activity, rotational mechanism; atp binding; adenyl ribonucleotide binding; transporter activity; adenyl nucleotide binding; purine nucleoside binding; hydrolase activity, acting on acid anhydrides; nucleoside binding; hydrolase activity; binding
Molecular function: hydrogen ion transporting ATP synthase activity, rotational mechanism; ATP binding; proton-transporting ATPase activity, rotational mechanism
Process: nucleotide metabolic process; nucleoside phosphate metabolic process; nucleobase, nucleoside and nucleotide metabolic process; nucleobase, nucleoside, nucleotide and nucleic acid metabolic process; cellular nitrogen compound metabolic process; nitrogen compound metabolic process; metabolic process; purine nucleoside triphosphate biosynthetic process; purine nucleoside triphosphate metabolic process; purine ribonucleoside triphosphate metabolic process; atp metabolic process; hydrogen transport; proton transport; transport; establishment of localization; purine ribonucleoside triphosphate biosynthetic process; purine nucleotide biosynthetic process; purine nucleotide metabolic process; atp biosynthetic process; atp synthesis coupled proton transport

## References
PMID 14702039, PMID 15489334, PMID 10931946, PMID 8463241